SULT1C5P (Homo sapiens): relations recorded in Comparative Toxicogenomics Database

SULT1C5P is affected by permethrin [PMID 37047231]; zoledronic acid [PMID 24714768].